TOP2 (SGD:S000005032)
GO-CAM causal activity model. Organism: Saccharomyces cerevisiae S288C.

Annotated activities:
- TOP2 has DNA topoisomerase type II (double strand cut, ATP-hydrolyzing) activity [PMID 6323017]
- TOP2 acts in rRNA transcription [PMID 2436053]
- TOP2 acts in CENP-A containing chromatin assembly [PMID 18701701]
- TOP2 acts in reciprocal meiotic recombination [PMID 2156624]
- TOP2 acts in DNA strand elongation involved in DNA replication [PMID 2549254]
- TOP2 acts in DNA topological change [PMID 31969709]
- TOP2 acts in regulation of mitotic recombination [PMID 2902925]
- TOP2 acts in chromatin organization [PMID 9199287]
- TOP2 acts in replication fork progression beyond termination site [PMID 20797631]
Other statements:
- DNA topoisomerase type II (double strand cut, ATP-hydrolyzing) activity
- TOP2 (located in DNA replication termination region) [PMID 20797631]
- TOP2 (located in mitochondrion) [PMID 16823961]
- TOP2 (located in nucleus) [PMID 6088500]
- TOP2 (located in synaptonemal complex) [PMID 1315786]